# T-box(Pro) regulon

Organism: Clostridium difficile 630
Source: RegPrecise 3
Regulator type: RNA regulatory element
Size: 2 genes in 1 operons
Method: comparative genomics reconstruction; positions are relative to the first gene's start codon

Regulated operons:
- proS-proS2. Element: AATTAGCTATGATAA... at -271 (score 127.9). Genes: proS (CD0049): Prolyl-tRNA synthetase (EC 6.1.1.15) ## Bacterial type; proS2 (CD0050): Prolyl-tRNA synthetase (EC 6.1.1.15) ## Archaeal type.

Biological process: Amino acid metabolism
Effector: Pro-tRNA
Regulator family: RF00230
Regulog: T-box(Pro) - Clostridiaceae
